bida (ZFIN:ZDB-GENE-050419-35)
GO-CAM causal activity model. Organism: Danio rerio.

Annotated activities:
- bida acts causally upstream of or within not positive regulation of endopeptidase activity [mutant phenotype: PMID 16888646]
- bida acts causally upstream of or within positive regulation of apoptotic process [direct assay: PMID 16888646]